Curated chemical-gene interactions, Comparative Toxicogenomics Database
Organism: Gallus gallus

The compound results in increased activity of protein:
- ALAS1 (PMID 7157408)

Compound: Chlordan (MeSH D002706)
